mini-ykkC regulon
Pseudomonas mendocina ymp, RegPrecise 3

Biological process: Multidrug resistance
Regulator family: RF01068
Regulog: mini-ykkC - Pseudomonadaceae
Regulator type: RNA regulatory element
Size: 1 genes in 1 operons
Method: comparative genomics reconstruction; positions are relative to the first gene's start codon

Regulated operons:
Operon ucaA
  Element: TCACCACGGACGACC... at -73 (score 40.2)
  ucaA (Pmen_1358): Urea carboxylase (EC 6.3.4.6) # [Carbamoyl-phosphate synthase large chain (EC 6.3.5.5), ATP binding domain/Biotin carboxylase (EC 6.3.4.14)/Allophanate hydrolase 2 subunit 2 (EC 3.5.1.54)/Allophanate hydrolase 2 subunit 1 (EC 3.5.1.54)/Biotin carboxyl ...
